Pathway figure: Shh and BMP signaling
Paper: Cerebellum: Development and Medulloblastoma. Martine F. Roussel, et al. Curr Top Dev Biol. ;94:235-282. PMC3213765, F20
Text mining of the figure suggests these Homo sapiens genes: SHH, MYCN, ID2, ID1, ATOH1, MB

Caption: Shh and BMP signaling. Both signaling pathways antagonize each other to regulate proliferation of GCPs by regulating the levels of the bHLH transcription factor Atoh1/Math1. Whereas Shh induces proliferation, BMP inhibits proliferation and induces the irreversible differentiation of GCPs. BMP induces cell growth arrest by the rapid posttranscriptional downregulation of Atoh1/Math1 protein by the proteasome. In medulloblastomas, Atoh1/Math1 levels are high whereas the genes regulating the BMP pathway are downregulated.
